Deoxyloganic acid tetraacetate
KEGG compound C11647

## Properties
Formula: C24H32O13
Exact mass: 528.1843
Mol weight: 528.5031

## Classification
Glycosides > O-glycosides > Iridoid glycosides

## Cross-references
PubChem: 13812
ChEBI: 4417
NIKKAJI: J2.775.711A
